7beta-hydroxy-ent-sandaracopimaradiene (cpd35193) in ModelSEED biochemistry

formula C20H32O, charge 0, mass 288.472; SMILES C=C[C@@]1(C)C=C2[C@@H](CC1)[C@]1(C)CCCC(C)(C)[C@H]1C[C@@H]2O; InChIKey BNRZBCUNLMPNJG-DSJDWBEOSA-N

MetaCyc CPD-16627

Formed in:
- O2 + (+)-Sandaracopimaradiene + Reduced flavin <=> H2O + H+ + Flavin + 7beta-hydroxy-ent-sandaracopimaradiene (rxn44211)
Consumed in:
- O2 + Reduced flavin + 7beta-hydroxy-ent-sandaracopimaradiene <=> H2O + H+ + Flavin + oryzalexin D (rxn44999)